MNXR137416: chitin deacetylase

Reaction: Chitin(n-1) (MNXM10923) + acetate (MNXM26) + Chitosan (MNXM732462) = Chitin (MNXM46301) + H2O (WATER)
Not balanced or not checked.
Compounds:
- Chitin(n-1) (MNXM10923; seedM:cpd15304)
- acetate (MNXM26; chebi:30089), C2H3O2, charge -1, SMILES CC(=O)[O-]
- Chitosan (MNXM732462; seedM:cpd11741)
- Chitin (MNXM46301; seedM:cpd11683)
- H2O (WATER; mnx:WATER), H2O, charge 0, SMILES [H]O[H]

The same reaction in each source database:
- ModelSEED rxn13241 (chitin deacetylase; CHTNDA): H2O + Chitin = Acetate + H+ + Chitosan + Chitin(n-1)
